# ScrR - Staphylococcaceae

Organism: Staphylococcaceae
Source: RegPrecise 3
Regulator type: Transcription factor
Regulation mode: repressor
Genomes: Staphylococcus aureus subsp. aureus N315 (3 genes); Staphylococcus epidermidis ATCC 12228 (3 genes); Staphylococcus haemolyticus JCSC1435 (3 genes); Staphylococcus saprophyticus subsp. saprophyticus ATCC 15305 (3 genes); Macrococcus caseolyticus JCSC5402 (3 genes); Staphylococcus capitis SK14 (3 genes)
Most common sites: ATGTGGAACCGATACCATAT, TTTTGGAACCGGTTACAATA, AAATGGAACCGGTTCTAATT, AAATGGAACCGATACCACAT, GATTGGAACCGGTTACAATA, TATTTGAATCGGTTCTAAAA

Regulated gene orthologs, most conserved first:
- scrB (sucrose-6-phosphate hydrolase): 6 of 6 genomes (SA1846, SE1640, SH0991, SSP0837, MCCL_0373, STACA0001_2125)
- scrK (fructokinase): 6 of 6 genomes (SA1845, SE1639, SH0992, SSP0838, MCCL_0374, STACA0001_2126)
- scrA (PTS system sucrose-specific IIBC component): 5 of 6 genomes (SA2167, SE1959, SH0671, SSP0512, STACA0001_1097)
- scrA2 (non-orthologous PTS system sucrose-specific IIBC component): 1 of 6 genomes (MCCL_0375)

Biological process: Sucrose utilization
Effector: Sucrose-6-phosphate
Regulator family: LacI
